Candidate Homo sapiens genes, from OCR of the figure and alias matching: GCG, GLP1R, ZGLP1, PRKAR1A, PRKAR1B, PRKAR2A, PRKAR2B, PRKACA, PRKACB, PRKACG, ATP8A2, APRT, MFAP1, PRKAA1, PRKAA2, PRKAB1, PRKAB2, PRKAG1, PRKAG2, PRKAG3, PPARA, CPT1A, ACACA, BMS1, ACACB

Caption: The sketch map demonstrated the mechanism involved in liraglutide alleviated hepatic steatosis and liver injury. GLP-1 agonist liraglutide could directly act on hepatic GLP-1R to stimulate the expression of PPARα through activating the PKA-AMPK signaling pathway. PPARα could stimulate the β-oxidation to relieve hepatic steatosis through stimulating the expression of CPT1a and decreasing that of ACC. Meanwhile, PPARα could also decrease the intracelluar ROS level to alleviate the liver injury. On the other hand, insulin could suppress the expression of GLP-1R to inhibit its downstream signaling, while the administration of GLP-1 could recover the insulin aggravated hepatic steatosis.
Paper: Liraglutide Alleviates Hepatic Steatosis and Liver Injury in T2MD Rats via a GLP-1R Dependent AMPK Pathway. Rui Zhou, et al. Front Pharmacol. 2020;11:600175. PMC7970416, F6
Pathway figure: Sketch map demonstrated the mechanism involved in liraglutide alleviated hepatic steatosis and liver injury
